Trim36 (MGI:MGI:106264)
GO-CAM causal activity model. Organism: Mus musculus.

Annotated activities:
- Trim36 acts causally upstream of or within acrosome reaction [mutant phenotype: PMID 12917430]
- Trim36 acts causally upstream of or within microtubule bundle formation [sequence orthology: PMID 26671463]
Other statements:
- Trim36 (located in acrosomal vesicle) [direct assay: PMID 12917430]
- Trim36 (located in microtubule cytoskeleton) [sequence orthology: PMID 26671463]